Oxygen (O2) and nitric oxide () signal transduction via N-end rule regulation of ERFVII stability
Group VII Ethylene Response Factors Coordinate Oxygen and Nitric Oxide Signal Transduction and Stress Responses in Plants. Daniel J. Gibbs, et al. Plant Physiol. 2015 Sep;169(1):23-31. PMC4577381, F2

Oxygen (O2) and nitric oxide () signal transduction via N-end rule regulation of ERFVII stability. Arabidopsis ERFVII transcription factors are transcribed either constitutively and/or in response to several upstream signals, including ethylene. MET AMINOPEPTIDASE (MetAP) enzymes cleave -Met cotranslationally to reveal -Cys (C). In the presence of oxygen and (which may be derived from a variety of cellular sources: NR, nitrate reductase; NOA1, nitric oxide associated protein1), -Cys is oxidized to Cys-sulfinic or Cys-sulfonic acid (C*). This oxidation is facilitated by PLANT CYS OXIDASE (PCO) enzymes (). Oxidized -Cys is then arginylated (R) by ARGINYL tRNA TRANSFERASES (ATE1/2). -Arg-ERFVII is recognized by the N-end rule E3 ligase (N-recognin) PROTEOLYSIS6 (PRT6), which targets the protein for proteasomal degradation via polyubiquitination (Ubi; ; ). ERFVII degradation initiates germination, inhibits hypocotyl growth, stimulates stomatal closure, represses the hypoxia transcriptional response, and promotes photomorphogenesis. In conditions in which either oxygen or (or both) become limiting, -Cys oxidation is inhibited, and ERFVIIs are stabilized (). Stable ERFVIIs promote anaerobic gene expression, maintain seed dormancy and open stomata, promote hypocotyl growth, and repress photomorphogenesis. Regulation of ERFVII stability by the N-end rule pathway therefore controls the homeostatic response to oxygen and availability.
